PML39 (SGD:S000004575)
GO-CAM causal activity model. Organism: Saccharomyces cerevisiae S288C.

Annotated activities:
- PML39 acts in maintenance of RNA location [mutant phenotype: PMID 16162818]
- PML39 has zinc ion binding [automatically integrated combinatorial: PMID 30358795]
Other statements:
- PML39 (located in nuclear membrane) [direct assay: PMID 16162818]